Intracellular demand in Mus musculus
Subsystem of iMM1415, a genome-scale metabolic model of Mus musculus. It holds 35 reactions.

Boundary reactions, lysosome, leaves the system: Ser FSLASH Thr g; Asn X Ser FSLASH Thr l; Protein-linked serine residue (glycosaminoglycan attachment site).

Boundary reactions, cytosol, leaves the system: Alpha-Tocopherol; Alpha-Tocotrienol; Beta-Tocopherol; 2-keto-3-deoxy-D-glycero-D-galactononic acid; Melanin c; Spermine C10H30N4; Gamma-Tocopherol.

Boundary reactions, golgi apparatus, leaves the system: Core5 g; Core7 g; Core8 g; DsT antigen g; GlcNAc-alpha-1,4-Core 2; ((N-acetyl-D-glucosaminyl)5-(alpha-D-mannosyl)2-beta-D-mannosyl-diacetylchitobiosyl)-L-asparagine (protein); STn antigen g.

Boundary reactions, mitochondria, leaves the system: DATP C10H12N5O12P3; DCTP C9H12N3O13P3; DGTP C10H12N5O13P3; DTTP C10H13N2O14P3.

Boundary reactions, nucleus, leaves the system: DATP C10H12N5O12P3; DCTP C9H12N3O13P3; DGTP C10H12N5O13P3; DTTP C10H13N2O14P3; 4 hydroxy retinoic acid; 4-oxo-retonoic acid.

Boundary reactions, nucleus, closed by default: 13-cis-oxo-retinoic acid; 13-cis-retinoate.

Boundary reactions, endoplasmic reticulum, leaves the system: Deacylated-(phosphoethanolaminyl-dimannosyl),(phosphoethanolaminyl)-mannosyl-glucosaminyl-acylphosphatidylinositol; Deacylated-glycophosphatidylinositol (GPI)-anchored protein; Ethanolamine phosphate C2H7NO4P; Glycophosphatidylinositol (GPI) signal sequence (C-terminal peptide); M LPAREN em RPAREN 3gacpail prot hs r; ({[(mannosyl),(phosphoethanolaminyl)]-dimannosyl},{phosphoethanolaminyl})-mannosyl-glucosaminyl-acylphosphatidylinositol-Protein (M4B).